A KEGG ortholog group

Functional classification:
* KEGG Orthology (KO) > Brite Hierarchies > Protein families: genetic information processing > Transcription factors
* Transcription factors > Prokaryotic type > Other transcription factors > BglG family

The ortholog described above: mannitol operon transcriptional activator
KEGG ortholog K03483
Symbol: mtlR

Genes in model organisms:
* Bacillus subtilis subsp. subtilis 168: mtlR

Cross-references:
* COG: COG3711

References:
* Honeyman AL and Curtiss R. The mannitol-specific enzyme II (mtlA) gene and the mtlR gene of the PTS of Streptococcus mutans. Microbiology (Reading) 146 ( Pt 7):1565-1572 (2000) doi:10.1099/00221287-146-7-1565
